2-O-Ac-alpha-D-Gal-(1->3)-alpha-L-Fuc-(1->4)-2/3-O-Ac-alpha-L-Fuc-(1->3)-alpha-D-Glc-PP-Und (cpd45536) in ModelSEED biochemistry

formula C83H134O27P2, charge -2, mass 1625.903; SMILES CC(=O)O[C@H]1[C@@H](O[C@H]2[C@H](O)[C@H](O[C@H]3[C@@H](OC(C)=O)[C@H](O)[C@H](O[C@@H]4[C@@H](O)[C@@H](OP(=O)([O-])OP(=O)([O-])OC/C=C(/C)CC/C=C(/C)CC/C=C(/C)CC/C=C(/C)CC/C=C(/C)CC/C=C(/C)CC/C=C(/C)CC/C=C(/C)CC/C=C(\C)CC/C=C(\C)CCC=C(C)C)O[C@H](CO)[C@H]4O)O[C@H]3C)O[C@@H](C)[C@H]2O)O[C@H](CO)[C@H](O)[C@@H]1O; InChIKey PATDQQRSHMZINW-VKCJQSMGSA-L

Synonyms: 2-O-acetyl-alpha-D-galactosyl-(1->3)-alpha-L-fucosyl-(1->4)-2/3-O-acetyl-alpha-L-fucosyl-(1->3)-alpha-D-glucopyranosyl-diphosphoundecaprenol

MetaCyc CPD0-2666

Formed in:
- Acetyl-CoA + alpha-D-Gal-(1->3)-alpha-L-Fuc-(1->4)-2/3-O-Ac-alpha-L-Fuc-(1->3)-alpha-D-Glc-PP-Und <=> CoA + 2-O-Ac-alpha-D-Gal-(1->3)-alpha-L-Fuc-(1->4)-2/3-O-Ac-alpha-L-Fuc-(1->3)-alpha-D-Glc-PP-Und (rxn57136)
Consumed in:
- UDPglucuronate + 2-O-Ac-alpha-D-Gal-(1->3)-alpha-L-Fuc-(1->4)-2/3-O-Ac-alpha-L-Fuc-(1->3)-alpha-D-Glc-PP-Und <=> UDP + H+ + beta-D-GlcA-(1->3)-2-O-Ac-alpha-D-Gal-(1->3)-alpha-L-Fuc-(1->4)-3-O-Ac-alpha-L-Fuc-(1->3)-alpha-D-Glc-PP-Und (rxn59831)